Regulon: FlhDC regulon
Species: Escherichia coli str. K-12 substr. MG1655
Database: Abasy Atlas

Activated targets (76):
- ycgR (b1194), molecular brake that regulates flagellar motility in response to c-di-GMP: strong evidence
- flgC (b1074), flagellar basal-body rod protein FlgC: strong evidence
- hypF (b2712), hydrogenase maturation protein, carbamoyltransferase: strong evidence
- sroC, SroC: strong evidence
- flhB (b1880), flagellar biosynthesis protein FlhB: strong evidence
- ccmE (b2197), membrane anchored periplasmic heme chaperone CcmE: strong evidence
- flhA (b1879), flagellar biosynthesis protein FlhA: strong evidence
- napC (b2202), periplasmic nitrate reductase, cytochrome c protein: strong evidence
- napB (b2203), subunit of periplasmic nitrate reductase, cytochrome c550 protein: strong evidence
- napA (b2206), large subunit of periplasmic nitrate reductase, molybdoprotein: strong evidence
- flhE (b1878), flagellar protein: strong evidence
- flgF (b1077), flagellar basal-body rod protein FlgF: strong evidence
- flgA (b1072), flagellar biosynthesis; assembly of basal-body periplasmic P ring: strong evidence
- napH (b2204), ferredoxin-type protein: strong evidence
- flgD (b1075), flagellar biosynthesis, initiation of hook assembly: strong evidence
- nrfF (b4075), activator of formate-dependent nitrite reductase complex: strong evidence
- ccmA (b2201), protoheme IX ABC transporter - ATP binding subunit: strong evidence
- nrfD (b4073), formate dependent nitrate reductase - NrfD subunit: strong evidence
- nrfE (b4074), formate-dependent nitrite reductase; possible assembly function: strong evidence
- nrfB (b4071), formate-dependent nitrite reductase - penta-heme cytochrome c: strong evidence
- nrfC (b4072), formate-dependent nitrite reductase, 4Fe-4S subunit: strong evidence
- nrfA (b4070), formate dependent nitrite reductase - NrfA subunit: strong evidence
- gltJ (b0654), glutamate / aspartate ABC transporter - membrane subunit: strong evidence
- fliT (b1926), flagellar biosynthesis protein FliT: strong evidence
- flgG (b1078), flagellar basal-body rod protein FlgG: strong evidence
- dsbE (b2195), thiol:disulfide oxidoreductase CcmG: strong evidence
- hydN (b2713), putative electron transport protein HydN: strong evidence
- tcyJ, cystine ABC transporter periplasmic binding protein: strong evidence
- flgE (b1076), flagellar hook protein FlgE: strong evidence
- ygdB (b2824), predicted protein: strong evidence
- fliZ (b1921), FliZ DNA-binding transcriptional regulator: strong evidence
- ppdA (b2826), conserved protein: strong evidence
- ppdB (b2825), conserved protein: strong evidence
- ppdC (b2823), predicted protein: strong evidence
- fliQ (b1949), flagellar biosynthesis protein FliQ: strong evidence
- fliP (b1948), flagellar biosynthesis protein FliP: strong evidence
- fliS (b1925), flagellar biosynthesis protein FliS: strong evidence
- yecR (b1904), predicted protein: strong evidence
- fliM (b1945), flagellar motor switch protein FliM: strong evidence
- fliL (b1944), flagellar biosynthesis: strong evidence
- fliO (b1947), flagellar biosynthesis protein FliO: strong evidence
- fliN (b1946), flagellar motor switch protein FliN: strong evidence
- fliI (b1941), flagellum-specific ATP synthase FliI: strong evidence
- ccmH (b2194), CcmH: strong evidence
- fliK (b1943), flagellar hook-length control protein FliK: strong evidence
- fliJ (b1942), flagellar biosynthesis protein FliJ: strong evidence
- fliE (b1937), flagellar basal-body protein FliE: strong evidence
- ccmD (b2198), protoheme IX ABC transporter - membrane subunit CcmD: strong evidence
- fliG (b1939), flagellar motor switch protein FliG: strong evidence
- ccmF (b2196), cytochrome c-type biogenesis protein: strong evidence
- fliA (b1922), RNA polymerase, sigma 28 (sigma F) factor: strong evidence
- ygbK (b2737), conserved protein: strong evidence
- ccmC (b2199), protoheme IX ABC transporter - membrane subunit CcmC: strong evidence
- ccmB (b2200), protoheme IX ABC transporter - membrane subunit CcmB: strong evidence
- napG (b2205), ferredoxin-type protein: strong evidence
- fliR (b1950), flagellar biosynthesis protein FliR: strong evidence
- napF (b2208), ferredoxin-type protein: strong evidence
- recC (b2822), RecC: strong evidence
- fliF (b1938), flagellar M-ring protein FliF; basal-body MS(membrane and supramembrane)-ring and collar protein: strong evidence
- pdeH, cyclic di-GMP phosphodiesterase PdeH: strong evidence
- nrfG (b4076), NrfG: strong evidence
- fliD (b1924), flagellar cap protein FliD; filament capping protein; enables filament assembly: strong evidence
- gltI (b0655), glutamate / aspartate ABC transporter - periplasmic binding protein: strong evidence
- flgB (b1073), flagellar basal-body rod protein FlgB: strong evidence
- gltK (b0653), glutamate / aspartate ABC transporter - membrane subunit: strong evidence
- napD (b2207), signal peptide-binding chaperone for NapA: strong evidence
- glpA (b2241), anaerobic glycerol-3-phosphate dehydrogenase subunit A: strong evidence
- gltL (b0652), glutamate / aspartate ABC transporter - ATP binding subunit: strong evidence
- glpC (b2243), anaerobic glycerol-3-phosphate dehydrogenase subunit C: strong evidence
- glpB (b2242), anaerobic glycerol-3-phosphate dehydrogenase subunit B: strong evidence
- flgJ (b1081), FlgJ: strong evidence
- flgI (b1080), flagellar P-ring protein FlgI: strong evidence
- flgH (b1079), flagellar L-ring protein FlgH; basal-body outer-membrane L (lipopolysaccharide layer) ring protein: strong evidence
- flgN (b1070), flagellar biosynthesis protein FlgN: strong evidence
- flgM (b1071), anti-sigma factor for FliA (σ28): strong evidence
- fliH (b1940), flagellar biosynthesis protein FliH: strong evidence

Repressed targets (4):
- mdh (b3236), malate dehydrogenase: strong evidence
- mglA (b2149), galactose ABC transporter - ATP binding subunit: strong evidence
- mglB (b2150), galactose ABC transporter - periplasmic binding protein: strong evidence
- mglC (b2148), galactose ABC transporter - membrane subunit: strong evidence
